EC 1.14.14.134: beta-amyrin 24-hydroxylase (BRENDA)
Reaction: beta-amyrin + [reduced NADPH-hemoprotein reductase] + O2 = 24-hydroxy-beta-amyrin + [oxidized NADPH-hemoprotein reductase] + H2O
Class: Oxidoreductases > Acting on paired donors, with incorporation or reduction of molecular oxygen > With reduced flavin or flavoprotein as one donor, and incorporation of one atom of oxygen into the other donor
Synonyms: CYP93E1, EC 1.14.99.43
MetaCyc pathways: soybean saponin I biosynthesis

Protein in Glycine max: CYP93E1 (Q9XHC6) [Shibuya 2006]
Substrates and products in Glycine max: beta-amyrin + [reduced NADPH-hemoprotein reductase] + O2 -> olean-12-ene-3beta,24-diol + [oxidized NADPH-hemoprotein reductase] + H2O [Shibuya 2006]; sophoradiol + [reduced NADPH-hemoprotein reductase] + O2 -> soyasapogenol B + [oxidized NADPH-hemoprotein reductase] + H2O [Shibuya 2006]
Cloning in Glycine max: expressed in Saccharomyces cerevisiae strains INVSC2 and GIL77 [Shibuya 2006]
Names used in Glycine max: CYP93E1 [Shibuya 2006]

References:
[Shibuya 2006] Shibuya, M.; Hoshino, M.; Katsube, Y.; Hayashi, H.; Kushiro, T.; Ebizuka, Y. Identification of beta-amyrin and sophoradiol 24-hydroxylase by expressed sequence tag mining and functional expression assay (2006), FEBS J., 273, 948-959.